Reaction: Coenzyme A + 3-Oxopimeloyl-CoA <-> Acetyl-CoA + Glutaryl-CoA (SABIO-RK)
Pathways: Benzoate degradation; Metabolic pathways; Microbial metabolism in diverse environments
KEGG Reaction: R05586